# MFS transporter, MCT family, solute carrier family 16 (monocarboxylic acid transporters), member 6
KEGG ortholog K08183
Symbol: SLC16A6

Genes in model organisms
  Homo sapiens (human): SLC16A6
  Rattus norvegicus (rat): Slc16a6
